Possible Homo sapiens genes, matched automatically to the figure's text: LRP1, PDGFRA, EGR1, SP1

Caption: PDGFC gene expression in the signaling cell is regulated by the Egr-1 and Sp1 transcription factors. SNP rs28999109 disrupts the consensus binding sequence for Egr-1 and Sp1 and decreases promoter activity. In the extracellular matrix the inactive PDGF-CC homodimer containing the CUB domains is cleaved by tPA to release the active dimer consisting of growth factor domains. PAI-1 is a tPA inhibitor in plasma fibrinolysis and Neuroserpin inhibits tPA in the CNS parenchyma. PDGFR-α is present in the responding cell together with LRP1, a co-receptor that facilitates efficient cleavage of PDGF-CC by tPA. Upon ligand binding PDGFR-α becomes phosphorylated and activates intracellular signaling pathways including PI3K, Ras MAPK, p38 MAPK and Plc-γ.
Paper: Pharmacological targeting of the PDGF-CC signaling pathway for blood-brain barrier restoration in neurological disorders. Sebastian A. Lewandowski, et al. Pharmacol Ther. ;167:108-119. PMC5341142, Figure 2
Pathway figure: Pharmacological targeting of the PDGF-CC signaling pathway for blood-brain barrier restoration in neurological disorders
